GPN1 (Homo sapiens): relations recorded in Comparative Toxicogenomics Database

GPN1 is affected by 2,3,7,8-tetrachlorodibenzodioxine [PMID 21570461, 22574217]; 4,4'-sulfonyldiphenol [PMID 31601247]; Arsenic Trioxide [PMID 25555879]; FR900359 [PMID 37730182]; L-ascorbic acid [PMID 25555879]; Resveratrol [PMID 23557933]; acrylamide [PMID 32763439]; aflatoxin B1 [PMID 27153756]; all-trans-retinoic acid [PMID 33167477]; bisphenol A [PMID 31601247]; chloropicrin [PMID 26352163]; copper(II) sulfate [PMID 19549813]; cyclosporin A [PMID 20106945, 25562108]; dicrotophos [PMID 28302478]; doxorubicin [PMID 29803840]; fulvestrant [PMID 31601247]; ivermectin [PMID 32959892]; lead(0) [PMID 28903495]; quercetin [PMID 21632981]; urethane [PMID 28818685]; valproic acid [PMID 23179753, 25979313, 27188386].